L-valine biosynthesis in Methanococcoides burtonii (strain DSM 6242 / NBRC 107633 / OCM 468 / ACE-M)

Class: Amino-acid biosynthesis

Sub-pathway: L-valine from pyruvate
Step 2 of 4: Ketol-acid reductoisomerase (NADP(+)), gene ilvC (Mbur_0708), UniProt Q12Y03, EC 1.1.1.86
  (2R)-2,3-dihydroxy-3-methylbutanoate + NADP(+) = (2S)-2-acetolactate + NADPH + H(+) [RHEA:22068]
  (2R,3R)-2,3-dihydroxy-3-methylpentanoate + NADP(+) = (S)-2-ethyl-2-hydroxy-3-oxobutanoate + NADPH + H(+) [RHEA:13493]
  Cofactors: Mg(2+)
  Evidence for the pathway: by sequence model
Step 3 of 4: Dihydroxy-acid dehydratase, gene ilvD (Mbur_2246), UniProt Q12TW7, EC 4.2.1.9
  (2R)-2,3-dihydroxy-3-methylbutanoate => 3-methyl-2-oxobutanoate + H2O [RHEA:24809]
  (2R,3R)-2,3-dihydroxy-3-methylpentanoate => (S)-3-methyl-2-oxopentanoate + H2O [RHEA:27694]
  Cofactors: [2Fe-2S] cluster, Mg(2+)
  Function: Functions in the biosynthesis of branched-chain amino acids. Catalyzes the dehydration of (2R,3R)-2,3-dihydroxy-3-methylpentanoate (2,3-dihydroxy-3-methylvalerate) into 2-oxo-3-methylpentanoate (2-oxo-3-methylvalerate) and of (2R)-2,3-dihydroxy-3-methylbutanoate (2,3-dihydroxyisovalerate) into 2-oxo-3-methylbutanoate (2-oxoisovalerate), the penultimate precursor to L-isoleucine and L-valine, respectively.
  Evidence for the pathway: by sequence model
